SBML model, repository COVID-19-Causal-Reasoning/CovidPathways: Virus_Replication_qual


Species
- ACE2:SPIKE complex_complex_EPITHELIAL CELL: symbol csa347; levels 0-1
- Nucleoporin:gRNA complex _complex_SARS-CoV-2: symbol csa352; levels 0-1; fixed
- Nucleoporin:gRNA complex _complex_SARS-CoV-2: symbol csa357; levels 0-1
- ACE2:SPIKE complex_complex_SARS-CoV-2: symbol csa358; levels 0-1; fixed
- Nucleoporin:gRNA complex _complex_SARS-CoV-2: symbol csa365; levels 0-1; fixed
- Nucleoporin:gRNA complex _complex_SARS-CoV-2: symbol csa366; levels 0-1; fixed
- Nucleoporin:gRNA complex _complex_SARS-CoV-2: symbol csa370; levels 0-1; fixed
- ACE2:SPIKE complex_complex_SARS-CoV-2: symbol csa368; levels 0-1
- Nucleocapsid_complex: symbol csa369; levels 0-1
- Nucleoporin:gRNA complex _complex_SARS-CoV-2: symbol csa371; levels 0-1; fixed
- Nucleoporin:gRNA complex _complex_SARS-CoV=2: symbol csa374; levels 0-1; fixed
- SARS-CoV-2 pp1a and pp1ab products_complex: symbol csa380; levels 0-1
- SARS-CoV-2 pp1ab products_complex: symbol csa381; levels 0-1; fixed
- Replication transcription complex:N oligomer_complex: symbol csa398; levels 0-1
- Nucleoporin:gRNA complex _complex_SARS-CoV-2: symbol csa387; levels 0-1
- Nucleoporin:gRNA complex _complex_SARS-CoV-2: symbol csa389; levels 0-1
- Nucleoporin:gRNA complex _complex_SARS-CoV-2: symbol csa391; levels 0-1
- SARS-CoV-2 accessory proteins_complex_ER-GOLGI INTERMEDIATE COMPLEX: symbol csa395; levels 0-1
- SARS-CoV-2 accessory proteins_complex_ROUGH ENDOPLASMIC RETICULUM: symbol csa394; levels 0-1
- SARS-CoV-2 structural proteins_complex_ER-GOLGI INTERMEDIATE COMPLEX: symbol csa396; levels 0-1
- SARS-CoV-2 accessory proteins_complex_ER-GOLGI INTERMEDIATE COMPLEX: symbol csa406; levels 0-1
- SARS-CoV-2 structural proteins_complex_ROUGH ENDOPLASMIC RETICULUM: symbol csa383; levels 0-1
- SARS-CoV-2 accessory protein coding (+)sgmRNAs_complex: symbol csa416; levels 0-1
- Replication transcription complex:SARS-CoV-2 (+)gRNA_complex: symbol csa411; levels 0-1
- SARS-CoV-2 accessory protein coding (-)sgmRNAs_complex: symbol csa403; levels 0-1; fixed
- Nucleoporin:gRNA complex _complex_ER-GOLGI INTERMEDIATE COMPLEX: symbol csa397; levels 0-1
- Replication transcription complex_complex_DOUBLE-MEMBRANE VESICLE: symbol csa409; levels 0-1
- Replication transcription complex:SARS-CoV-2 (-)gRNA_complex: symbol csa414; levels 0-1
- Replication transcription complex_complex_DOUBLE-MEMBRANE VESICLE: symbol csa410; levels 0-1
- SARS-CoV-2 structural protein coding (-)sgmRNAs_complex: symbol csa402; levels 0-1; fixed
- Replication transcription complex_complex_DOUBLE-MEMBRANE VESICLE: symbol csa413; levels 0-1; fixed
- SARS-CoV-2 structural protein coding (+)sgmRNAs_complex: symbol csa417; levels 0-1
-  SARS-CoV-2 (+)gRNA_rna_SARS-CoV-2: symbol sa1420; levels 0-1; fixed
- ACE2_EPITHELIAL CELL: symbol sa1462; levels 0-1; fixed
- S1: symbol sa1516; levels 0-1; fixed
- CTSB: symbol sa1524; levels 0-1; fixed
- CTSL: symbol sa1525; levels 0-1; fixed
- LY6E: symbol sa1526; levels 0-1
- TMPRSS2: symbol sa1537; levels 0-1; fixed
- Type I interferon signaling pathway_phenotype: symbol sa1543; levels 0-1; fixed
- ACE2_EPITHELIAL CELL: symbol sa1545; levels 0-1; fixed
- ACE2 (15 Kda): symbol sa1595; levels 0-1; fixed
- S2_SARS-CoV=2: symbol sa1601; levels 0-1
-  SARS-CoV-2 (+)gRNA_rna_EPITHELIAL CELL: symbol sa1675; levels 0-1
- N_EPITHELIAL CELL: symbol sa1685; levels 0-1
- SARS-CoV-2 polyprotein 1a: symbol sa1789; levels 0-1
- SARS-CoV-2 polyprotein 1ab: symbol sa1790; levels 0-1
- Nsp11: symbol sa1793; levels 0-1; fixed
- M_SARS-CoV-2: symbol sa1857; levels 0-1
- E_SARS-CoV-2: symbol sa1858; levels 0-1; fixed
- S_SARS-CoV-2: symbol sa1859; levels 0-1; fixed
- N_EPITHELIAL CELL: symbol sa1667; levels 0-1; fixed
- N_DOUBLE-MEMBRANE VESICLE: symbol sa1887; levels 0-1
- FURIN: symbol sa1921; levels 0-1; fixed
- N_EPITHELIAL CELL: symbol sa1955; levels 0-1; fixed
- N (-)sgmRNA_rna: symbol sa1961; levels 0-1; fixed
- N (+)sgmRNA_rna: symbol sa1962; levels 0-1
-  SARS-CoV-2 (-)gRNA_rna: symbol sa1963; levels 0-1
-  SARS-CoV-2 (+)gRNA_rna_EPITHELIAL CELL: symbol sa1985; levels 0-1
- Orf7a_SARS-CoV-2: symbol sa1986; levels 0-1; fixed
- Orf7a_SARS-CoV-2: symbol sa1996; levels 0-1; fixed
- M_SARS-CoV-2: symbol sa1997; levels 0-1; fixed
- E_SARS-CoV-2: symbol sa1998; levels 0-1; fixed
- S_SARS-CoV-2: symbol sa1999; levels 0-1; fixed
- Orf7a_SARS-CoV-2: symbol sa2001; levels 0-1; fixed
- M_SARS-CoV-2: symbol sa2002; levels 0-1; fixed
- E_SARS-CoV-2: symbol sa2003; levels 0-1; fixed
- S_SARS-CoV-2: symbol sa2004; levels 0-1; fixed
- Orf7a_SARS-CoV-2: symbol sa2006; levels 0-1; fixed
- M_SARS-CoV-2: symbol sa2007; levels 0-1; fixed
- E_SARS-CoV-2: symbol sa2008; levels 0-1; fixed
- S_SARS-CoV-2: symbol sa2009; levels 0-1; fixed
- Orf7a_SARS-CoV-2: symbol sa2011; levels 0-1; fixed
- M_SARS-CoV-2: symbol sa2012; levels 0-1; fixed
- E_SARS-CoV-2: symbol sa2013; levels 0-1; fixed
- E_SARS-CoV-2: symbol sa2019; levels 0-1; fixed
- M_SARS-CoV-2: symbol sa2020; levels 0-1; fixed
- Orf7a_SARS-CoV-2: symbol sa2021; levels 0-1; fixed
- E_SARS-CoV=2: symbol sa2023; levels 0-1; fixed
- M_SARS-CoV=2: symbol sa2024; levels 0-1; fixed
- Orf7a_SARS-CoV=2: symbol sa2025; levels 0-1; fixed
- Orf7a_SARS-CoV-2: symbol sa2037; levels 0-1; fixed
- M_SARS-CoV-2: symbol sa2038; levels 0-1; fixed
- E_SARS-CoV-2: symbol sa2039; levels 0-1; fixed
- S_SARS-CoV-2: symbol sa2040; levels 0-1; fixed
- Orf7a_SARS-CoV-2: symbol sa2044; levels 0-1; fixed
- M_SARS-CoV-2: symbol sa2045; levels 0-1; fixed
- E_SARS-CoV-2: symbol sa2046; levels 0-1; fixed
- Orf7a_SARS-CoV-2: symbol sa2048; levels 0-1; fixed
- M_SARS-CoV-2: symbol sa2049; levels 0-1; fixed
- E_SARS-CoV-2: symbol sa2050; levels 0-1; fixed
- S2_SARS-CoV-2: symbol sa2052; levels 0-1
- Orf7a_SARS-CoV-2: symbol sa2060; levels 0-1; fixed
- M_SARS-CoV-2: symbol sa2061; levels 0-1; fixed
- E_SARS-CoV-2: symbol sa2062; levels 0-1; fixed
- S2_SARS-CoV-2: symbol sa2063; levels 0-1
- E_EPITHELIAL CELL: symbol sa2065; levels 0-1; fixed
- M_EPITHELIAL CELL: symbol sa2066; levels 0-1; fixed
- Orf7a_EPITHELIAL CELL: symbol sa2067; levels 0-1; fixed
- Orf7a_ENDOSOME: symbol sa2114; levels 0-1; fixed
- E_ENDOSOME: symbol sa2115; levels 0-1; fixed
- M_ENDOSOME: symbol sa2116; levels 0-1; fixed

Logical rules
- ACE2:SPIKE complex_complex_EPITHELIAL CELL: level 1 if sa1462 = 1; otherwise 0
   inputs: ACE2_EPITHELIAL CELL (sa1462) (activates)
   PMID 32142651, PMID 32094589
- Nucleoporin:gRNA complex _complex_SARS-CoV-2 (csa357): level 1 if csa347 = 1; otherwise 0
   inputs: ACE2:SPIKE complex_complex_EPITHELIAL CELL (activates)
   PMID 32142651, PMID 32094589
- ACE2:SPIKE complex_complex_SARS-CoV-2 (csa368): level 1 if sa2009 = 1; otherwise 0
   inputs: S_SARS-CoV-2 (sa2009) (activates)
   PMID 32142651, PMID 32094589
- Nucleocapsid_complex: level 1 if csa365 = 1 and sa2052 = 1 and sa1526 = 0 or csa374 = 1 and sa1601 = 1; otherwise 0
   inputs: Nucleoporin:gRNA complex _complex_SARS-CoV-2 (csa365) (activates), S2_SARS-CoV-2 (sa2052) (activates), LY6E (inhibits), Nucleoporin:gRNA complex _complex_SARS-CoV=2 (activates), S2_SARS-CoV=2 (activates)
- SARS-CoV-2 pp1a and pp1ab products_complex: level 1 if sa1790 = 1 or sa1789 = 1; otherwise 0
   inputs: SARS-CoV-2 polyprotein 1ab (activates), SARS-CoV-2 polyprotein 1a (activates)
   PMID 31226023, PMID 31226023
- Replication transcription complex:N oligomer_complex: level 1 if csa414 = 1; otherwise 0
   inputs: Replication transcription complex:SARS-CoV-2 (-)gRNA_complex (activates)
- Nucleoporin:gRNA complex _complex_SARS-CoV-2 (csa387): level 1 if csa389 = 1; otherwise 0
   inputs: Nucleoporin:gRNA complex _complex_SARS-CoV-2 (csa389) (activates)
- Nucleoporin:gRNA complex _complex_SARS-CoV-2 (csa389): level 1 if csa391 = 1; otherwise 0
   inputs: Nucleoporin:gRNA complex _complex_SARS-CoV-2 (csa391) (activates)
- Nucleoporin:gRNA complex _complex_SARS-CoV-2 (csa391): level 1 if csa397 = 1; otherwise 0
   inputs: Nucleoporin:gRNA complex _complex_ER-GOLGI INTERMEDIATE COMPLEX (activates)
- SARS-CoV-2 accessory proteins_complex_ER-GOLGI INTERMEDIATE COMPLEX (csa395): level 1 if csa394 = 1; otherwise 0
   inputs: SARS-CoV-2 accessory proteins_complex_ROUGH ENDOPLASMIC RETICULUM (activates)
- SARS-CoV-2 accessory proteins_complex_ROUGH ENDOPLASMIC RETICULUM: level 1 if csa416 = 1; otherwise 0
   inputs: SARS-CoV-2 accessory protein coding (+)sgmRNAs_complex (activates)
- SARS-CoV-2 structural proteins_complex_ER-GOLGI INTERMEDIATE COMPLEX: level 1 if csa383 = 1; otherwise 0
   inputs: SARS-CoV-2 structural proteins_complex_ROUGH ENDOPLASMIC RETICULUM (activates)
- SARS-CoV-2 accessory proteins_complex_ER-GOLGI INTERMEDIATE COMPLEX (csa406): level 1 if csa395 = 1; otherwise 0
   inputs: SARS-CoV-2 accessory proteins_complex_ER-GOLGI INTERMEDIATE COMPLEX (csa395) (activates)
- SARS-CoV-2 structural proteins_complex_ROUGH ENDOPLASMIC RETICULUM: level 1 if csa417 = 1; otherwise 0
   inputs: SARS-CoV-2 structural protein coding (+)sgmRNAs_complex (activates)
- SARS-CoV-2 accessory protein coding (+)sgmRNAs_complex: level 1 if csa403 = 1 and csa413 = 1; otherwise 0
   inputs: SARS-CoV-2 accessory protein coding (-)sgmRNAs_complex (activates), Replication transcription complex_complex_DOUBLE-MEMBRANE VESICLE (csa413) (activates)
- Replication transcription complex:SARS-CoV-2 (+)gRNA_complex: level 1 if sa1675 = 1; otherwise 0
   inputs:  SARS-CoV-2 (+)gRNA_rna_EPITHELIAL CELL (sa1675) (activates)
- Nucleoporin:gRNA complex _complex_ER-GOLGI INTERMEDIATE COMPLEX: level 1 if sa1985 = 1; otherwise 0
   inputs:  SARS-CoV-2 (+)gRNA_rna_EPITHELIAL CELL (sa1985) (activates)
- Replication transcription complex_complex_DOUBLE-MEMBRANE VESICLE (csa409): level 1 if csa398 = 1; otherwise 0
   inputs: Replication transcription complex:N oligomer_complex (activates)
- Replication transcription complex:SARS-CoV-2 (-)gRNA_complex: level 1 if sa1963 = 1; otherwise 0
   inputs:  SARS-CoV-2 (-)gRNA_rna (activates)
- Replication transcription complex_complex_DOUBLE-MEMBRANE VESICLE (csa410): level 1 if csa380 = 1; otherwise 0
   inputs: SARS-CoV-2 pp1a and pp1ab products_complex (activates)
- SARS-CoV-2 structural protein coding (+)sgmRNAs_complex: level 1 if csa402 = 1 and csa413 = 1; otherwise 0
   inputs: SARS-CoV-2 structural protein coding (-)sgmRNAs_complex (activates), Replication transcription complex_complex_DOUBLE-MEMBRANE VESICLE (csa413) (activates)
- LY6E: level 1 if sa1543 = 1; otherwise 0
   inputs: Type I interferon signaling pathway_phenotype (activates)
- S2_SARS-CoV=2: level 1 if sa2063 = 1; otherwise 0
   inputs: S2_SARS-CoV-2 (sa2063) (activates)
-  SARS-CoV-2 (+)gRNA_rna_EPITHELIAL CELL (sa1675): level 1 if csa369 = 1; otherwise 0
   inputs: Nucleocapsid_complex (activates)
   PMID 31226023
- N_EPITHELIAL CELL (sa1685): level 1 if sa1962 = 1; otherwise 0
   inputs: N (+)sgmRNA_rna (activates)
- SARS-CoV-2 polyprotein 1a: level 1 if sa1675 = 1; otherwise 0
   inputs:  SARS-CoV-2 (+)gRNA_rna_EPITHELIAL CELL (sa1675) (activates)
- SARS-CoV-2 polyprotein 1ab: level 1 if sa1675 = 1; otherwise 0
   inputs:  SARS-CoV-2 (+)gRNA_rna_EPITHELIAL CELL (sa1675) (activates)
- M_SARS-CoV-2 (sa1857): level 1 if csa396 = 1; otherwise 0
   inputs: SARS-CoV-2 structural proteins_complex_ER-GOLGI INTERMEDIATE COMPLEX (activates)
- N_DOUBLE-MEMBRANE VESICLE: level 1 if sa1685 = 1; otherwise 0
   inputs: N_EPITHELIAL CELL (sa1685) (activates)
- N (+)sgmRNA_rna: level 1 if sa1961 = 1 and csa413 = 1; otherwise 0
   inputs: N (-)sgmRNA_rna (activates), Replication transcription complex_complex_DOUBLE-MEMBRANE VESICLE (csa413) (activates)
-  SARS-CoV-2 (-)gRNA_rna: level 1 if csa411 = 1; otherwise 0
   inputs: Replication transcription complex:SARS-CoV-2 (+)gRNA_complex (activates)
-  SARS-CoV-2 (+)gRNA_rna_EPITHELIAL CELL (sa1985): level 1 if csa414 = 1; otherwise 0
   inputs: Replication transcription complex:SARS-CoV-2 (-)gRNA_complex (activates)
- S2_SARS-CoV-2 (sa2052): level 1 if (sa1524 = 1 or sa1525 = 1) and csa358 = 1; otherwise 0
   inputs: ACE2:SPIKE complex_complex_SARS-CoV-2 (csa358) (activates), CTSB (activates), CTSL (activates)
   PMID 32142651
- S2_SARS-CoV-2 (sa2063): level 1 if (sa1921 = 1 or sa1537 = 1) and csa368 = 1; otherwise 0
   inputs: ACE2:SPIKE complex_complex_SARS-CoV-2 (csa368) (activates), FURIN (activates), TMPRSS2 (activates)